A lipid-related gene of Arabidopsis thaliana (LIPID MAPS Proteome Database).

GO function: 3-hydroxyacyl-CoA dehydrogenase activity (IEA); NAD+ binding (IEA)
GO process: fatty acid metabolic process (IEA)
GO component: peroxisome (IDA)
Domains: 3-hydroxyacyl-CoA dehydrogenase; 3-hydroxyacyl-CoA dehydrogenase, C-terminal; 3-hydroxyacyl-CoA dehydrogenase, NAD binding; 3-hydroxyacyl-CoA dehydrogenase, conserved site; 6-phosphogluconate dehydrogenase, C-terminal-like; Dehydrogenase, multihelical; NAD(P)-binding domain

This is AT3G15290, 3-hydroxyacyl-CoA dehydrogenase family protein (Arabidopsis thaliana).